Candidate Homo sapiens genes, from OCR of the figure and alias matching: STAT3, FEZF1-AS1, ITGB4, LAMC2, LPP, CCND1, MCL1, LINC00460, KLF2, EZH2, AGAP2-AS1, AAA3, MYD88, CUL4A

Caption: The lncRNA‐RBP interaction network in cancer phenotypes. (A) lncRNAs interact with RBPs to influence tumor cell development and progression. (B) FEZF1‐AS1 increases the stability of PKM2 by binding to PKM2, promoting the production of PKM2 in the nucleus, activating STAT3 signaling, and promoting aerobic glycolysis (Warburg effect) and, ultimately, cancer cell proliferation. (C) LINC00460 binds to EZH2, which inhibits the transcription of KLF2. LINC00460 also sponges miR‐149‐5p and antagonizes its translational inhibition of the cullin 4A (CUL4A) protein. Through these two pathways, apoptosis of tumor cells is ultimately inhibited. (D) In the nucleus, lncRNA CACS9 recruits CBP to regulate the level of H3K27ac, which in turn promotes the transcription of ITGB4 and LAMC2. LAMC2 exits in the nucleus and moves to the extracellular matrix, where it binds to ITGB4 in the cell membrane, further activating the FAK‐PI3K/Akt signaling pathway and ultimately promoting esophageal cancer metastasis. (E) The binding of AGAP2‐AS1 to CBP (a transcriptional coactivator) promotes H3K27ac enrichment in the promoter region of MyD88, leading to the upregulation of MyD88 expression. MyD88 further activates the downstream NF‐κB pathway, leading to an increase in drug resistance in tumor cells. Abbreviations: lncRNA, Long non‐coding RNA; RBP, RNA‐binding protein; PKM2, Pyruvate kinase M2; FEZF1‐AS1, FEZ family zinc finger 1‐antisense RNA 1; STAT3, Signal transducer and activator of transcription 3; MCL1, Myeloid cell leukemia sequence 1; CCND1, Cyclin D1; MMP2, Matrix metallopeptidase 2; CUL4A, Cullin 4A; EZH2, Enhancer of zeste homolog 2; AGO2, Argonaute 2; CACS9, Cancer susceptibility candidate 9; CBP, CREB‐binding protein; ITGB4, Integrin subunit beta 4; LAMC2, Laminin subunit gamma 2; ESCC, Esophageal squamous cell carcinoma; CBP, CREB binding protein; AGAP2‐AS1, Arf GAP with GTP‐binding protein‐like domain, Ankyrin repeat and PH domain 2‐antisense transcript 1
Paper: New insights into the interplay between long non‐coding RNAs and RNA‐binding proteins in cancer. Zi‐Ting Yao, et al. Cancer Commun (Lond). 2022 Feb;42(2):117-140. PMC8822594, F3
Pathway figure: New insights into the interplay between long non‐coding RNAs and RNA‐binding proteins in cancer
